Reaction: Cyanide + Enzyme-ferric Fe(III) heme-Tryptophan complex <-> Enzyme-ferric Fe(III) heme-Cyanide-Tryptophan complex (SABIO-RK)

Homo sapiens: indoleamine 2,3-dioxygenase (EC 1.13.11.52), IDO1 (P14902). Source: Spectroscopic studies of ligand and substrate binding to human indoleamine 2,3-dioxygenase (PMID 20476772).
  Cyanide + Enzyme-ferric Fe(III) heme-Tryptophan complex => Enzyme-ferric Fe(III) heme-Cyanide-Tryptophan complex